Organism: Caenorhabditis elegans

Components:
1. vps-8 (UniProt A3QMB3)
2. vps-11 (Vacuolar protein sorting-associated protein 11 homolog, UniProt Q09600)
3. vps-16 (Vacuolar protein sorting-associated protein 16 homolog, UniProt Q11182)
4. vps-33.2 (Vacuolar protein sorting-associated protein 33B, UniProt Q18891)
5. vps-18 (Vacuolar protein sorting-associated protein 18 homolog, UniProt Q23194)

Evidence: biological system reconstruction evidence based on inference from background scientific knowledge used in manual assertion (ECO:0005547)
References: PMID 27558849, PMID 25273556

Complex: CORVET tethering complex
Complex Portal accession: CPX-1137
Also called: Class C core vacuole/endosome tethering complex

Multisubunit tethering complex involved in early endosomal fusions by cross-linking two membranes, and facilitating the formation of a SNARE complex during fusion.. Cooperates with Rab GTPases to capture vesicles and trap them prior to the action of SNAREs. During endosome maturation, it is replaced by the late endosomal/lysosomal HOPS complex (CPX-1136).

Gene Ontology: CORVET complex (GO:0033263); early endosome membrane (GO:0031901); regulation of vacuole fusion, non-autophagic (GO:0032889); vesicle tethering (GO:0099022)